INSIG2 (Homo sapiens): relations recorded in Comparative Toxicogenomics Database
Pathway Commons computed the links between genes from records about chemicals. Many just mean that two genes share a chemical or a treatment in the cited papers.

INSIG2 controls expression of LDLR.
INSIG2 has its expression controlled by INS [PMID 28628672, 33836827].
INSIG2 is affected by 2-methylcholine [PMID 21179406]; 3-isobutyl-1-methyl-7H-xanthine [PMID 28628672, 33836827]; 5-aza-2'-deoxycytidine [PMID 19194470]; Archazolid B [PMID 25218289]; Arsenic [PMID 25304211]; Lactic Acid [PMID 30851411]; N(alpha)-methyl-L-tryptophan [PMID 31054353]; Rosiglitazone [PMID 25596134]; Vitamin D metabolite [PMID 33836827]; afimoxifene [PMID 21233418]; all-trans-retinoic acid [PMID 33167477]; aristolochic acid A [PMID 33212167]; benzo[a]pyrene [PMID 27901495]; benzo[a]pyrene diol epoxide I [PMID 26238291]; bisphenol A [PMID 21786754, 25181051, 28628672, 30903817, 32145629, 32175033 and 1 more]; bisphenol F [PMID 28628672]; cadmium atom [PMID 35301059]; calcitriol [PMID 16002434, 21592394]; chloroacetaldehyde [PMID 25596134]; cobalt dichloride [PMID 22202117, 24386269]; copper(II) sulfate [PMID 19549813]; curcumin [PMID 18704882]; cyclosporin A [PMID 19770486, 20106945, 25562108, 25596134, 27989131]; dexamethasone [PMID 28628672, 33836827]; dicrotophos [PMID 28302478].
INSIG2 is affected by dioxygen [PMID 24236059, 24403227, 25596134]; estrogen [PMID 21233418]; ethanol [PMID 23378141]; folic acid [PMID 23378141]; formaldehyde [PMID 23649840]; ifosfamide [PMID 25596134]; indometacin [PMID 28628672]; linalool [PMID 24752549]; menadione [PMID 20044591]; methyl methanesulfonate [PMID 23649840]; methylmercury chloride [PMID 23179753, 27188386, 28001369]; methylparaben [PMID 31745603]; nickel sulfate [PMID 17382205]; paracetamol [PMID 21420995]; phenobarbital [PMID 19159669, 23091169]; resorcinol [PMID 22623647]; silicon dioxide [PMID 25895662]; sodium arsenite [PMID 29319823]; sunitinib [PMID 31533062]; testosterone [PMID 21592394]; trichostatin A [PMID 28542535]; valproic acid [PMID 17963808, 19136453, 20546886, 25979313, 29154799]; vandetanib [PMID 16052530]; zinc dichloride [PMID 22202117].